EC 3.4.21.5: thrombin (BRENDA) (part 5 of 14)
Reaction: selective cleavage of Arg-/-Gly bonds in fibrinogen to form fibrin and release fibrinopeptides A and B

Inhibitors (-):
- a 12-residue peptide, which binds to an exosite alpha-thrombin and blocks the interaction of alpha-thrombin with fibrinogen and fibrin, competitively inhibits alpha-thrombin-catalyzed release of both fibrinopeptide B and activation peptide from the fibrin I-plasma factor XIII complex; Homo sapiens [Naski 1991]
- a series of natural flavonoids as thrombin inhibitors, structure-activity relationships, molecular docking, overview; Bos taurus [Liu 2010]
- binding modes of a new class of orally available thrombin inhibitors based on 4-aminopyrimidine. Two inhibitors based on 4-aminopyridine bind in different ways. One forms a water-mediated hydrogen bond to the active site Ser195, the other induces a rotation of the Ser214-Trp215 peptide plane that is unprecedent in thrombin structures; Homo sapiens [Engh 1996]
- computational modeling, inhibitor binding mechanism, preference of binding of different benzamidine derivatives due to thermodynamic measurements and and hydration in descending order: 4-(2-oxo-1-propyl)benzamidine, 4-ethylbenzamidine, 4-(1-propyl)benzamidine, 4-methylbenzamidine, benzamidine, 4-amidinophenylpyruvate, inhibitors bind to Ser195; Homo sapiens [Guimaraes 2002]
- heparin and dermatan sulfate use different binding sites of HCII than the Chlorophyta sulfated polysaccharides, which are more effective inhibitors even with recombinant mutant HCII, that is no longer active with heparin and dermatan sulfate, overview; Homo sapiens [Hayakawa 2000]
- incorporation of sulfated galactose acid into thrombin-binding aptamer-conjugated gold nanoparticles, TBA-AuNPs, increases the inhibitory potency against thrombin, method development and evaluation, overview. Usage of 15mer and 29mer aptamers and 13 nm gold particles. Reversible binding reaction; Homo sapiens [Hsu 2011]
- inhibition mechanism; Homo sapiens [Dullweber 2001]
- inhibitor binding mechanism and kinetics; Homo sapiens [Deinum 2002]
- investigation on the effect of thrombin inhibitors on fibrinogen hydrolysis using a turbidimetric assay. There is a close relation between binding and inhibitory modes of the thrombin ligands. Active site- and exosite I-targeted ligands are able to inhibit fibrinogen hydrolysis completely. Macromolecular ligands affect fibrinogen hydrolysis in a competitive manner due to creation of the interacting area comparable to the thrombin-fibrinogen one. Low-molecular ligands probably form nonproductive complex interfering the appropriate orientation of substrate on the thrombin. Exosite II-targeted ligands are capable for only partial inhibition, indicating the fine tuning of the thrombin enzymatic activity via allosteric effects; Homo sapiens [Zavyalova 2015]
- mechanism of inhibition and design of tunable thrombin inhibitors, structure-based design of 17 variegin variants, differing in potency, kinetics and mechanism of inhibition, in vivo antithrombotic effects of the variegin variants correlate well with their in vitro affinities for thrombin, overview; Homo sapiens [Koh 2011]
- no inhibition by EDTA; Deinagkistrodon acutus [Li 2018]
- no inhibition by cycloheximide; Homo sapiens [Chambers 2000]
- not inhibited by soybean trypsin inhibitor; Homo sapiens [Ofosu 2009]
- not inhibitory: acetyl-L-Ala-L-Phe methyl ester; Homo sapiens [Scheffler 2004]
- schematic representation of inhibition mode; Homo sapiens [Weitz 2003]
- the DNA aptamers 15TBA (GGTTGGTGTGGTTGG) and 31TBA (CACTGGTAGGTTGGTGTGGTTGGGGCCAGTG) added to human plasma dose-dependently increase fibrin formation upon exposure to exogenous thrombin, clotting activation by the extrinsic pathway, and activated partial clotting activation by the intrinsic pathway. At the same time, these aptamers do not modify amidolytic activity of thrombin; Homo sapiens [Dobrovolsky 2009]
- thrombin-mediated expression of interleukin-6 and CXCL8 is significantly inhibited by LY294002, AKT IV, RO318220, and GF109203X as well as by diphenyleneiodium at the messenger RNA and the protein levels. SB202129 and U0126 also significantly attenuate thrombin-mediated release of interleukin-6 and CXCL8 proteins from human aortic smooth muscle cell; Homo sapiens [Chung 2010]
- triazole/tetrazole-based sulfonamides as thrombin inhibitors, evaluation of selectivity and inhibitory potencies, overview. The triazole-based sulfonamides inhibit thrombin more efficiently than the tetrazole counterparts, binding of the triazole-based scaffold is enthalpically driven; Homo sapiens [Siles 2011]
- when gammaA/gammaA-fibrinogen is clotted with thrombin in the presence of HD22, gamma#-peptide (H-Val-Arg-Pro-Glu-His-Pro-Ala-Glu-Thr-Glu-Tyr(PO3H2)-Asp-Ser-Leu-Tyr(PO3H2)-Pro-Glu-Asp-Asp-Leu-OH), or prothrombin fragment 2 there is a dose-dependent and saturable decrease in thrombin binding to the resultant fibrin clots. HD22 reduces the affinity of thrombin for gammaA/gammaA-fibrin 6fold and accelerates the dissociation of thrombin from preformed gammaA/gammaA-fibrin clots; Homo sapiens [Petrera 2009]
- (1R)-2-[(2S)-2-[(3-chlorobenzyl)carbamoyl]pyrrolidin-1-yl]-1-cyclohexyl-2-oxoethanaminium chloride; Homo sapiens [Muley 2010]
- (1R)-2-[(2S)-2-[(3-chlorobenzyl)carbamoyl]pyrrolidin-1-yl]-1-cyclopentyl-2-oxoethanaminium chloride; Homo sapiens [Muley 2010]
- (2R)-1-[(2S)-2-[(3-chlorobenzyl)carbamoyl]pyrrolidin-1-yl]-1-oxo-3-phenylpropan-2-aminium chloride; Homo sapiens [Muley 2010]
- (2R)-1-[(2S)-2-[(3-chlorobenzyl)carbamoyl]pyrrolidin-1-yl]-1-oxobutan-2-aminium chloride; Homo sapiens [Muley 2010]
- (2R)-1-[(2S)-2-[(3-chlorobenzyl)carbamoyl]pyrrolidin-1-yl]-1-oxopropan-2-aminium chloride; Homo sapiens [Muley 2010]
- (2R)-1-[(2S)-2-[(3-chlorobenzyl)carbamoyl]pyrrolidin-1-yl]-3,3-dimethyl-1-oxobutan-2-aminium chloride; Homo sapiens [Muley 2010]
- (2R)-1-[(2S)-2-[(3-chlorobenzyl)carbamoyl]pyrrolidin-1-yl]-3-cyclohexyl-1-oxopropan-2-aminium chloride; Homo sapiens [Muley 2010]
- (2R)-1-[(2S)-2-[(3-chlorobenzyl)carbamoyl]pyrrolidin-1-yl]-3-methyl-1-oxobutan-2-aminium chloride; Homo sapiens [Muley 2010]
- (2R)-1-[(2S)-2-[(3-chlorobenzyl)carbamoyl]pyrrolidin-1-yl]-4,4-dimethyl-1-oxopentan-2-aminium chloride; Homo sapiens [Muley 2010]
- (2R)-1-[(2S)-2-[(3-chlorobenzyl)carbamoyl]pyrrolidin-1-yl]-4-methyl-1-oxopentan-2-aminium chloride; Homo sapiens [Muley 2010]
- (2S)-1-(1,3-benzodioxol-5-ylacetyl)-N-(thiophen-2-ylmethyl)pyrrolidine-2-carboxamide; Homo sapiens [Nilsson 2009]
- (2S)-1-(cyclohexylacetyl)-N-(thiophen-2-ylmethyl)pyrrolidine-2-carboxamide; Homo sapiens [Nilsson 2009]
- (2S)-1-[(2R)-2-amino-2-cyclohexylacetyl]-N-methylpyrrolidine-2-carboxamide; Homo sapiens [Nilsson 2009]
- (2S)-1-[(2R)-2-amino-2-cyclohexylacetyl]-N-propylpyrrolidine-2-carboxamide; Homo sapiens [Nilsson 2009]
- (2S)-1-[(2R)-2-amino-3-(1,3-benzodioxol-5-yl)propanoyl]-N-methylpyrrolidine-2-carboxamide; Homo sapiens [Nilsson 2009]
- (2S)-1-[(2R)-2-amino-3-(1,3-benzodioxol-5-yl)propanoyl]-N-propylpyrrolidine-2-carboxamide; Homo sapiens [Nilsson 2009]
- (2S)-1-[(2R)-2-amino-3-(4-chlorophenyl)propanoyl]-N-(thiophen-2-ylmethyl)pyrrolidine-2-carboxamide; Homo sapiens [Nilsson 2009]
- (2S)-1-[(2R)-2-amino-3-(4-chlorophenyl)propanoyl]-N-propylpyrrolidine-2-carboxamide; Homo sapiens [Nilsson 2009]
- (2S)-1-[(2R)-2-amino-3-cyclohexylpropanoyl]-N-methylpyrrolidine-2-carboxamide; Homo sapiens [Nilsson 2009]
- (2S)-1-[(2R)-2-aminobutanoyl]-N-(3-chlorobenzyl)pyrrolidine-2-carboxamide; Homo sapiens [Baum 2009]
- (2S)-1-[(2R)-2-aminobutanoyl]-N-(4-carbamimidoylbenzyl)pyrrolidine-2-carboxamide; Homo sapiens [Baum 2009]
- (2S)-1-[(2R)-2-cyclohexyl-2-hydroxyacetyl]-N-(2-methoxyethyl)pyrrolidine-2-carboxamide; Homo sapiens [Nilsson 2009]
- (2S)-1-[3-(4-chlorophenyl)propanoyl]-N-(2-methoxyethyl)pyrrolidine-2-carboxamide; Homo sapiens [Nilsson 2009]
- (2S)-1-[3-(4-chlorophenyl)propanoyl]-N-(thiophen-2-ylmethyl)pyrrolidine-2-carboxamide; Homo sapiens [Nilsson 2009]
- (2S)-1-[3-(4-chlorophenyl)propanoyl]-N-propylpyrrolidine-2-carboxamide; Homo sapiens [Nilsson 2009]
- (2S)-1-acetyl-N-(3-chlorobenzyl)pyrrolidine-2-carboxamide; Homo sapiens [Muley 2010]
- (2S)-1-butanoyl-N-(3-chlorobenzyl)pyrrolidine-2-carboxamide; Homo sapiens [Muley 2010]
- (2S)-3-(4-carbamimidoylphenyl)-2-[(naphthalen-2-ylsulfonyl)amino]propanoate; Homo sapiens [Nicolotti 2010]
- (2S)-N-(3-chlorobenzyl)-1-(3-methylbutanoyl)pyrrolidine-2-carboxamide; Homo sapiens [Muley 2010]
- (2S)-N-(3-chlorobenzyl)-1-(3-phenylpropanoyl)pyrrolidine-2-carboxamide; Homo sapiens [Muley 2010]
- (2S)-N-(3-chlorobenzyl)-1-(4-methylpentanoyl)pyrrolidine-2-carboxamide; Homo sapiens [Muley 2010]
- (2S)-N-(3-chlorobenzyl)-1-(cyclopentylacetyl)pyrrolidine-2-carboxamide; Homo sapiens [Muley 2010]
- (2S)-N-(3-chlorobenzyl)-1-propanoylpyrrolidine-2-carboxamide; Homo sapiens [Muley 2010]
- (3E)-N-(1,3-benzodioxol-5-yl)-2-[(4-carbamimidoylphenyl)amino]-4-(4-hydroxy-3-methoxyphenyl)but-3-enamide; Homo sapiens [Nicolotti 2010]
- (E)-2-(3-aminophenyl)-N-(3-[[1-(1-benzothiophen-2-ylmethyl)-1H-1,2,3-triazol-4-yl]methoxy]phenyl)ethenesulfonamide (89% inhibition at 0.01 mM); Homo sapiens [Siles 2011]
- (E)-2-(3-bromophenyl)-N-[3-[2-(3-chlorobenzyl)-2H-tetrazol-5-yl]phenyl]ethenesulfonamide (19% inhibition at 0.01 mM); Homo sapiens [Siles 2011]
- (E)-2-(3-chlorophenyl)-N-(3-[[1-(1H-indol-2-ylmethyl)-1H-1,2,3-triazol-4-yl]methoxy]phenyl)ethenesulfonamide (76% inhibition at 0.01 mM); Homo sapiens [Siles 2011]
- (E)-2-(3-chlorophenyl)-N-(3-[[1-(pyridin-3-ylmethyl)-1H-1,2,3-triazol-4-yl]methoxy]phenyl)ethenesulfonamide (24% inhibition at 0.01 mM); Homo sapiens [Siles 2011]
- (E)-2-(3-chlorophenyl)-N-(3-[[1-(thiophen-3-ylmethyl)-1H-1,2,3-triazol-4-yl]methoxy]phenyl)ethenesulfonamide (59% inhibition at 0.01 mM); Homo sapiens [Siles 2011]
- (E)-2-(3-fluorophenyl)-N-(3-[[1-(pyridin-3-ylmethyl)-1H-1,2,3-triazol-4-yl]methoxy]phenyl)ethenesulfonamide (29% inhibition at 0.01 mM); Homo sapiens [Siles 2011]
- (E)-2-(3-nitrophenyl)-N-(3-[[1-(pyridin-3-ylmethyl)-1H-1,2,3-triazol-4-yl]methoxy]phenyl)ethenesulfonamide (30% inhibition at 0.01 mM); Homo sapiens [Siles 2011]
- (E)-N-(3-[[1-(1,3-benzothiazol-2-ylmethyl)-1H-1,2,3-triazol-4-yl]methoxy]phenyl)-2-(3-chlorophenyl)ethenesulfonamide (81% inhibition at 0.01 mM); Homo sapiens [Siles 2011]
- (E)-N-(3-[[1-(1,3-benzothiazol-2-ylmethyl)-1H-1,2,3-triazol-4-yl]methoxy]phenyl)-2-(3-nitrophenyl)ethenesulfonamide (81% inhibition at 0.01 mM); Homo sapiens [Siles 2011]
- (E)-N-(3-[[1-(1-benzothiophen-2-ylmethyl)-1H-1,2,3-triazol-4-yl]methoxy]phenyl)-2-(3-chlorophenyl)ethenesulfonamide (94% inhibition at 0.01 mM); Homo sapiens [Siles 2011]
- (E)-N-(3-[[1-(1-benzothiophen-2-ylmethyl)-1H-1,2,3-triazol-4-yl]methoxy]phenyl)-2-(3-fluorophenyl)ethenesulfonamide (88% inhibition at 0.01 mM); Homo sapiens [Siles 2011]
- (E)-N-(3-[[1-(1-benzothiophen-2-ylmethyl)-1H-1,2,3-triazol-4-yl]methoxy]phenyl)-2-(3-nitrophenyl)ethenesulfonamide (94% inhibition at 0.01 mM); Homo sapiens [Siles 2011]
- (E)-N-(3-[[1-(1-benzothiophen-2-ylmethyl)-1H-1,2,3-triazol-4-yl]methoxy]phenyl)-2-[3-(trifluoromethyl)phenyl]ethenesulfonamide (91% inhibition at 0.01 mM); Homo sapiens [Siles 2011]
- (E)-N-(3-[[1-(1H-indol-2-ylmethyl)-1H-1,2,3-triazol-4-yl]methoxy]phenyl)-2-(3-nitrophenyl)ethenesulfonamide (82% inhibition at 0.01 mM); Homo sapiens [Siles 2011]
- (E)-N-(3-[[1-(3-chlorobenzyl)-1H-1,2,3-triazol-4-yl]methoxy]phenyl)-2-(3-chlorophenyl)ethenesulfonamide (50% inhibition at 0.01 mM); Homo sapiens [Siles 2011]
- (E)-N-(3-[[1-(pyridin-3-ylmethyl)-1H-1,2,3-triazol-4-yl]methoxy]phenyl)-2-[3-(trifluoromethyl)phenyl]ethenesulfonamide (42% inhibition at 0.01 mM); Homo sapiens [Siles 2011]
- (E)-N-[3-([1-[(2-bromothiophen-3-yl)methyl]-1H-1,2,3-triazol-4-yl]methoxy)phenyl]-2-(3-chlorophenyl)ethenesulfonamide (73% inhibition at 0.01 mM); Homo sapiens [Siles 2011]
- (E)-N-[3-[(1-benzyl-1H-1,2,3-triazol-4-yl)methoxy]phenyl]-2-(3-chlorophenyl)ethenesulfonamide (63% inhibition at 0.01 mM); Homo sapiens [Siles 2011]
- (E)-N-[3-[2-(3-chlorobenzyl)-2H-tetrazol-5-yl]phenyl]-2-(3-chlorophenyl)ethenesulfonamide (5% inhibition at 0.01 mM); Homo sapiens [Siles 2011]
- (E)-N-[3-[2-(3-chlorobenzyl)-2H-tetrazol-5-yl]phenyl]-2-(3-fluorophenyl)ethenesulfonamide (76% inhibition at 0.01 mM); Homo sapiens [Siles 2011]
- (E)-N-[3-[2-(3-chlorobenzyl)-2H-tetrazol-5-yl]phenyl]-2-(3-methoxyphenyl)ethenesulfonamide (7% inhibition at 0.01 mM); Homo sapiens [Siles 2011]
- (E)-N-[3-[2-(3-chlorobenzyl)-2H-tetrazol-5-yl]phenyl]-2-(3-methylphenyl)ethenesulfonamide (77% inhibition at 0.01 mM); Homo sapiens [Siles 2011]
- (E)-N-[3-[2-(3-chlorobenzyl)-2H-tetrazol-5-yl]phenyl]-2-(3-nitrophenyl)ethenesulfonamide (46% inhibition at 0.01 mM); Homo sapiens [Siles 2011]
- (E)-N-[3-[2-(3-chlorobenzyl)-2H-tetrazol-5-yl]phenyl]-2-[3-(trifluoromethyl)phenyl]ethenesulfonamide (32% inhibition at 0.01 mM); Homo sapiens [Siles 2011]
- 1-(2-amino-2-cyclohexyl-acetyl)-pyrrolidine-2-carboxylic acid isobutyl-amide; Homo sapiens [Nilsson 2009]
- 1-(2-cyclohexyl-2-phenylmethanesulfonylamino-acetyl)-pyrrolidine-2-carboxylic acid methylamide; Homo sapiens [Nilsson 2009]
- 1-(3,3-diphenyl-propionyl)-pyrrolidine-2-carboxylic acid methylamide; Homo sapiens [Nilsson 2009]
- 1-(3,3-diphenylpropanoyl)-N-(thiophen-2-ylmethyl)-L-prolinamide; Homo sapiens [Nilsson 2009]
- 1-(methylsulfonyl)-4-[N-(naphthalen-2-ylsulfonyl)glycyl-3-carbamimidoylphenylalanyl]piperazine; Homo sapiens [Nicolotti 2010]
- 1-[(2R)-2-amino-2-cyclohexylacetyl]-N-(2-methoxyethyl)-L-prolinamide; Homo sapiens [Nilsson 2009]
- 1-[(2R)-2-amino-2-cyclohexylacetyl]-N-(cyclohexylmethyl)-L-prolinamide; Homo sapiens [Nilsson 2009]
- 1-[(2R)-2-amino-2-cyclohexylacetyl]-N-(thiophen-2-ylmethyl)-L-prolinamide; Homo sapiens [Nilsson 2009]
- 1-[(2R)-2-amino-4,4-diphenylbutanoyl]-N-(2-methoxyethyl)-L-prolinamide; Homo sapiens [Nilsson 2009]
- 1-[(2R)-2-amino-4,4-diphenylbutanoyl]-N-propyl-L-prolinamide; Homo sapiens [Nilsson 2009]
- 1-[(9-hydroxy-9H-fluoren-9-yl)acetyl]-N-(thiophen-2-ylmethyl)-L-prolinamide; Homo sapiens [Nilsson 2009]
- 1-[2-amino-3-(4-chloro-phenyl)-propionyl]-pyrrolidine-2-carboxylic acid methylamide; Homo sapiens [Nilsson 2009]
- 1-[3-(4-chloro-phenyl)-propionyl]-pyrrolidine-2-carboxylic acid methylamide; Homo sapiens [Nilsson 2009]
- 1-[N-(naphthalen-2-ylsulfonyl)glycyl-4-carbamimidoyl-L-phenylalanyl]piperidine; Homo sapiens [Nicolotti 2010]
- 1-[N-[2-(amidino-N'-methylaminooxy)ethyl]amino]carbonylmethyl-6-methyl-3-(2-[4-methylphenyl]ethylamino)pyrazinone; Homo sapiens [Lu 2010]
- 1-[N-[2-(amidinoaminooxy)ethyl]amino]carbonylmethyl-6-chloro-3-[2,2-difluoro-2-phenylethylamino]pyrazinone; Homo sapiens [Lu 2010]
- 1-[N-[2-(amidinoaminooxy)ethyl]amino]carbonylmethyl-6-cyano-3-[2,2-difluoro-2-phenylethylamino]pyrazinone; Homo sapiens [Lu 2010]
- 1-[N-[2-(amidinoaminooxy)ethyl]amino]carbonylmethyl-6-methyl-3-(2,2-diphenylethylamino)pyrazinone; Homo sapiens [Lu 2010]
- 1-[N-[2-(amidinoaminooxy)ethyl]amino]carbonylmethyl-6-methyl-3-(2-[2,4-difluorophenyl]ethylamino)pyrazinone; Homo sapiens [Lu 2010]
- 1-[N-[2-(amidinoaminooxy)ethyl]amino]carbonylmethyl-6-methyl-3-(2-[3,4-difluorophenyl]ethylamino)pyrazinone; Homo sapiens [Lu 2010]
- 1-[N-[2-(amidinoaminooxy)ethyl]amino]carbonylmethyl-6-methyl-3-(2-[4-trifluoromethylphenyl]ethylamino)pyrazinone; Homo sapiens [Lu 2010]
- 1-[N-[2-(amidinoaminooxy)ethyl]amino]carbonylmethyl-6-methyl-3-(2-[5-indanyl]ethylamino)pyrazinone; Homo sapiens [Lu 2010]
- 1-[N-[2-(amidinoaminooxy)ethyl]amino]carbonylmethyl-6-methyl-3-(3,4-dimethoxyphenylethylamino)pyrazinone; Homo sapiens [Lu 2010]
- 1-[N-[2-(amidinoaminooxy)ethyl]amino]carbonylmethyl-6-methyl-3-(4-ethylphenethylamino)pyrazinone; Homo sapiens [Lu 2010]
- 1-[N-[2-(amidinoaminooxy)ethyl]amino]carbonylmethyl-6-methyl-3-(4-fluorophenethylamino)pyrazinone; Homo sapiens [Lu 2010]
- 1-[N-[2-(amidinoaminooxy)ethyl]amino]carbonylmethyl-6-methyl-3-(4-methoxyphenethylamino)pyrazinone; Homo sapiens [Lu 2010]
- 1-[N-[2-(amidinoaminooxy)ethyl]amino]carbonylmethyl-6-methyl-3-[2,2-difluoro-2-phenylethylamino]pyrazinone (RWJ-671818); Homo sapiens [Lu 2010]
- 1-[N-[2-(amidinoaminooxy)ethyl]amino]carbonylmethyl-6-methyl-3-[2-(1-naphthalene)ethyl]aminopyrazinone; Homo sapiens [Lu 2010]
- 15-TBA15/TBA29/sulf-Gal-AuNPs (most effective conjugated gold nanoparticle constructed with 15 thrombin-binding aptamers, comprising TBA15 and 15 TBA29 molecules, per AuNP. These exhibit, because of their particularly flexible conformation and multivalency, an ultrahigh binding affinity toward thrombin and thus extremely high anticoagulant/inhibitory potency); Homo sapiens [Hsu 2011]
- 2-(2-hydroxyphenyl)-1H-benzimidazole-5-carboximidamide; Homo sapiens [Nicolotti 2010]
- 2-(2-oxo-1,2-dihydropyridin-3-yl)-1H-benzimidazole-6-carboximidamide; Homo sapiens [Nicolotti 2010]
- 2-[(2S)-2-[(3-chlorobenzyl)carbamoyl]pyrrolidin-1-yl]-2-oxoethanaminium chloride; Homo sapiens [Muley 2010]
- 2-[(3-carbamimidoylphenyl)amino]-2-(2,3-dimethoxyphenyl)-N-(diphenylmethyl)acetamide; Homo sapiens [Nicolotti 2010]
- 2-[(3-carbamimidoylphenyl)amino]-2-(3,4-diphenoxyphenyl)-N-(naphthalen-1-ylmethyl)acetamide; Homo sapiens [Nicolotti 2010]
- 2-[(3-carbamimidoylphenyl)amino]-2-(3-ethoxy-4-hydroxyphenyl)-N-hexylacetamide; Homo sapiens [Nicolotti 2010]
- 2-[(3-carbamimidoylphenyl)amino]-N-(3,4-dimethoxybenzyl)-2-[3-(4-methylphenoxy)phenyl]acetamide; Homo sapiens [Nicolotti 2010]
- 2-[(3-carbamimidoylphenyl)amino]-N-(4-methylbenzyl)-2-[3-(4-methylphenoxy)phenyl]acetamide; Homo sapiens [Nicolotti 2010]
- 2-[(3-carbamimidoylphenyl)amino]-N-(diphenylmethyl)-2-(3-ethoxy-4-methoxyphenyl)acetamide; Homo sapiens [Nicolotti 2010]
- 2-[(4-carbamimidoylphenyl)amino]-2-(3-methoxy-4-phenoxyphenyl)-N-(4-methylbenzyl)acetamide; Homo sapiens [Nicolotti 2010]
- 2-[(4-carbamimidoylphenyl)amino]-2-(3-methoxy-4-phenoxyphenyl)-N-(naphthalen-2-ylmethyl)acetamide; Homo sapiens [Nicolotti 2010]
- 2-[(4-carbamimidoylphenyl)amino]-N-[2-(3,4-dimethoxyphenyl)ethyl]-2-(3-methoxy-4-phenoxyphenyl)acetamide; Homo sapiens [Nicolotti 2010]
- 2-[2-(benzyloxy)phenyl]-2-[(3-carbamimidoylphenyl)amino]-N-hexylacetamide; Homo sapiens [Nicolotti 2010]
- 3-(1,3-benzodioxol-5-yl)-D-alanyl-N-(2-methoxyethyl)-L-prolinamide; Homo sapiens [Nilsson 2009]
- 3-(3-ethoxy-3-oxopropyl)-6-methoxy-2-methyl-1-benzofuran-5-yl sulfate; Homo sapiens [Verghese 2009]
- 3-(4-carbamimidoylphenyl)-2-oxopropanoic acid; Homo sapiens [Nicolotti 2010]
- 3-(9-hydroxy-9H-fluoren-9-yl)-D-alanyl-N-(2-methoxyethyl)-L-prolinamide; Homo sapiens [Nilsson 2009]
- 3-(9-hydroxy-9H-fluoren-9-yl)-D-alanyl-N-methyl-L-prolinamide; Homo sapiens [Nilsson 2009]
- 3-(9-hydroxy-9H-fluoren-9-yl)-D-alanyl-N-propyl-L-prolinamide; Homo sapiens [Nilsson 2009]
- 3-(benzyl(2-(4-carbamimidoylbenzyl)-4-methyl-3-oxo-3,4-dihydro-2H-1,4-benzoxazin-7-yl)amino)-3-oxopropanoic acid (112400fold selectivity for thrombin over trypsin, 52450fold selectivitiy for thrombin over factor Xa); Homo sapiens [Ilas 2008]
- 3-(benzyl(2-(4-carbamimidoylbenzyl)-4-methyl-3-oxo-3,4-dihydro-2H-1,4-benzoxazin-7-yl)amino)-4-oxobutanoic acid (1131fold selectivity for thrombin over trypsin, 2427fold selectivitiy for thrombin over factor Xa); Homo sapiens [Ilas 2008]
- 3-(ethoxycarbonyl)-2-methyl-1-benzofuran-5,6-diyl disulfate; Homo sapiens [Verghese 2009]
- 3-(ethoxycarbonyl)-5-methoxy-2-methyl-1-benzofuran-6-yl sulfate; Homo sapiens [Verghese 2009]
- 3-(ethoxycarbonyl)-6-methoxy-2-methyl-1-benzofuran-5-yl sulfate; Homo sapiens [Verghese 2009]
- 3-(hydroxymethyl)-6-methoxy-2-methyl-1-benzofuran-5-ol; Homo sapiens [Verghese 2009]
- 3-[(2S)-3-(4-benzylpiperidin-1-yl)-2-[(naphthalen-2-ylsulfonyl)amino]-3-oxopropyl]benzenecarboximidamide; Homo sapiens [Nicolotti 2010]
- 3-carboxy-2-methyl-1-benzofuran-5,6-diyl disulfate (about 70% inhibition at 2.6 mM); Homo sapiens [Verghese 2009]
- 3-carboxy-5-methoxy-2-methyl-1-benzofuran-6-yl sulfate (about 80% inhibition at 2.6 mM); Homo sapiens [Verghese 2009]
- 3-carboxy-6-methoxy-2-methyl-1-benzofuran-5-yl sulfate (about 40% inhibition at 2.6 mM); Homo sapiens [Verghese 2009]
- 3-cyclohexyl-D-alanyl-N-(2-methoxyethyl)-L-prolinamide; Homo sapiens [Nilsson 2009]
- 3-cyclohexyl-D-alanyl-N-propyl-L-prolinamide; Homo sapiens [Nilsson 2009]
- 4-[(1R,3aS,4S,8aS,8bS)-2-(1,3-benzodioxol-5-ylmethyl)-1-cyclopropyl-3a,8a,8b-trimethyl-3-oxodecahydropyrrolo[3,4-a]pyrrolizin-4-yl]benzenecarboximidamide; Homo sapiens [Nicolotti 2010]
- 4-[(1R,3aS,4S,8aS,8bS)-2-(1,3-benzodioxol-5-ylmethyl)-1-ethyl-3a,8a,8b-trimethyl-3-oxodecahydropyrrolo[3,4-a]pyrrolizin-4-yl]benzenecarboximidamide; Homo sapiens [Nicolotti 2010]
- 4-[(1R,3aS,4S,8aS,8bS)-2-(4-chlorobenzyl)-3a,8a,8b-trimethyl-3-oxo-1-(propan-2-yl)decahydropyrrolo[3,4-a]pyrrolizin-4-yl]benzenecarboximidamide; Homo sapiens [Nicolotti 2010]
- 4-[(1R,3aS,4S,8aS,8bS)-2-(4-methoxybenzyl)-3a,8a,8b-trimethyl-3-oxo-1-(propan-2-yl)decahydropyrrolo[3,4-a]pyrrolizin-4-yl]benzenecarboximidamide; Homo sapiens [Nicolotti 2010]
- 4-[(1S,3aS,4R,6aS)-5-(1,3-benzodioxol-5-ylmethyl)-4-ethyl-2,3,3,3a,6a-pentamethyl-6-oxooctahydropyrrolo[3,4-c]pyrrol-1-yl]benzenecarboximidamide; Homo sapiens [Nicolotti 2010]
- 4-[(2S)-2-[(naphthalen-2-ylsulfonyl)amino]-3-oxo-3-(piperidin-1-yl)propyl]benzenecarboximidamide; Homo sapiens [Nicolotti 2010]
- 4-[(2S)-3-(4-acetylpiperazin-1-yl)-2-[(naphthalen-2-ylsulfonyl)amino]-3-oxopropyl]benzenecarboximidamide; Homo sapiens [Nicolotti 2010]
- 4-[(3aS,4S,7R,8aS,8bR)-2-(1,3-benzodioxol-5-ylmethyl)-7-hydroxy-3a,8a,8b-trimethyl-1,3-dioxodecahydropyrrolo[3,4-a]pyrrolizin-4-yl]benzenecarboximidamide; Homo sapiens [Nicolotti 2010]
- 4-amidinophenylpyruvate; Homo sapiens [Guimaraes 2002]
- 4-carbamimidoyl-N-[3-[(naphthalen-2-yloxy)sulfonyl]propanoyl]phenylalanyl-L-proline; Homo sapiens [Nicolotti 2010]
- 4-chloro-D-phenylalanyl-N-(2-methoxyethyl)-L-prolinamide; Homo sapiens [Nilsson 2009]
- 4-methyl-1-[N-(naphthalen-2-ylsulfonyl)glycyl-3-carbamimidoylphenylalanyl]piperidine; Homo sapiens [Nicolotti 2010]
- 4-methylphenyl 3-[[(2S)-3-(4-carbamimidoylphenyl)-1-(2-methoxypyrrolidin-1-yl)-1-oxopropan-2-yl]amino]-3-oxopropane-1-sulfonate; Homo sapiens [Nicolotti 2010]
- 4-nitrophenyl 2-propyl methylphosphonate; Homo sapiens [Kovach 2009]
- 5,6-dihydroxy-2-methyl-1-benzofuran-3-carboxylic acid (about 20% inhibition at 2.6 mM); Homo sapiens [Verghese 2009]
- 5-hydroxy-6-methoxy-2-methyl-1-benzofuran-3-carboxylic acid (about 25% inhibition at 2.6 mM); Homo sapiens [Verghese 2009]
- [4-[([[(2S)-1-acetylpyrrolidin-2-yl]carbonyl]amino)methyl]phenyl](amino)methaniminium chloride; Homo sapiens [Muley 2010]
- [6-chloro-3-(2,2-difluoro-2-phenyl-ethylamino)-2-oxo-2H-pyrazin-1-yl]acetic acid; Homo sapiens [Lu 2010]
- [6-methoxy-2-methyl-5-(sulfonatooxy)-1-benzofuran-3-yl]methyl sulfate; Homo sapiens [Verghese 2009]
- [amino(4-[[([(2S)-1-[(2R)-2-ammoniopropanoyl]pyrrolidin-2-yl]carbonyl)amino]methyl]phenyl)methylidene]ammonium dichloride; Homo sapiens [Muley 2010]
- acacetin; Bos taurus [Liu 2010]
- acetyl-(D)Phe-Pro-boroamidine-OH; Homo sapiens [Weber 1995]
- acetyl-(D)Phe-Pro-boroArg-OH; Homo sapiens [Weber 1995]
- acetyl-(D)Phe-Pro-borohomolysine-OH; Homo sapiens [Weber 1995]
- acetyl-(D)Phe-Pro-boroLys-OH; Homo sapiens [Weber 1995]
- acetyl-(D)Phe-Pro-boroOrn-OH; Homo sapiens [Weber 1995]
- acetyl-L-Asp-L-Phe (biphasic inhibition); Homo sapiens [Scheffler 2004]
- activated protein C (activated protein C has a regulatory function in inhibiting thrombin activation, overview); Bos taurus [Iyaguchi 2007]
- aeruginosin 298-A (isolated from Microcystis aeruginosa strain NIES-298); Homo sapiens [Radau 2007]
- aeruginosin 98-B (isolated from Microcystis aeruginosa strain NIES-98); Homo sapiens [Radau 2007]
- amentoflavone (slight inhibition); Bos taurus [Liu 2010]
- amino[4-([[1-(3,3-dimethylbutanoyl)-L-prolyl]amino]methyl)phenyl]methaniminium chloride; Homo sapiens [Muley 2010]
- amino[4-([[1-(3-cyclohexylpropanoyl)-L-prolyl]amino]methyl)phenyl]methaniminium chloride; Homo sapiens [Muley 2010]
- amino[4-([[1-(3-cyclopentylpropanoyl)-L-prolyl]amino]methyl)phenyl]methaniminium chloride; Homo sapiens [Muley 2010]
- amino[4-([[1-(3-methylbutanoyl)-L-prolyl]amino]methyl)phenyl]methaniminium chloride; Homo sapiens [Muley 2010]
- amino[4-([[1-(3-phenylpropanoyl)-L-prolyl]amino]methyl)phenyl]methaniminium chloride; Homo sapiens [Muley 2010]
- amino[4-([[1-(4-methylpentanoyl)-L-prolyl]amino]methyl)phenyl]methaniminium chloride; Homo sapiens [Muley 2010]
- amino[4-([[1-(cyclohexylacetyl)-L-prolyl]amino]methyl)phenyl]methaniminium chloride; Homo sapiens [Muley 2010]
- amino[4-([[1-(cyclopentylacetyl)-L-prolyl]amino]methyl)phenyl]methaniminium chloride; Homo sapiens [Muley 2010]
- amino[4-[([[(2S)-1-butanoylpyrrolidin-2-yl]carbonyl]amino)methyl]phenyl]methaniminium chloride; Homo sapiens [Muley 2010]
- amino[4-[([[(2S)-1-propanoylpyrrolidin-2-yl]carbonyl]amino)methyl]phenyl]methaniminium chloride; Homo sapiens [Muley 2010]
- angiomax (conjugation of angiomax to a 5'-amino oligonucleotide and assembly into a two-dimensional DNA lattice for observation of the binding of thrombins to the DNA lattice. Use of the functionalized DNA lattices as a platform for investigation of biomolecular interactions such as drug-protein, protein-protein, DNA-RNA, and DNA-protein interactions in the nano- and subnanoscales); Homo sapiens [Chao 2009]
- anti-thrombin (human, enhanced in presence of heparin and dermatan sulfate, hirudin(54-65) peptide protects); Homo sapiens [Hayakawa 2000]
- antithrombin; Homo sapiens, Bos taurus [Prasad 2004, Numakura 2010]
- antithrombin (enhances the inhibitory effect of thrombin inhibitors); Homo sapiens [Mourao 2001]
- antithrombin (inactive if complexed with heparin); Homo sapiens [Weitz 2003]
- antithrombin (presence of dermatan sulfate increases the rate constant for inhibition by forming a dermatan sulfate-antithrombin complex more reactive than free antithrombin towards thrombin); Homo sapiens [Ben Mansour 2009]
- antithrombin (wild-type and mutant DELTAK9, the mutant shows 20fold lower susceptibility than the wild-type); Homo sapiens [De Cristofaro 2004]
- antithrombin III (mutant enzymes E229A and E229K are not inhibited); Homo sapiens [Tsiang 1996]
- antithrombin III (pseudo-complete inhibition, noncompetitive); Homo sapiens [Zavyalova 2015]
- apigenin; Bos taurus [Liu 2010]
- AR-H067637 (selective and reversible direct thrombin inhibitor); Homo sapiens [Lip 2009]
- AR-H067637 (selective direct thrombin inhibitor, AZD0837 is bioconverted to its active form AR-H067637); Homo sapiens [Walfridsson 2010]
- argatroban; Homo sapiens [Curzio 2008, Cooper 2009]
- argatroban (competitive thrombin inhibitor); Homo sapiens [Robert 2009]
- argatroban (complete inhibition, noncompetitive); Homo sapiens [Zavyalova 2015]
- argatroban (direct thrombin inhibitor); Homo sapiens [Heil 2009]
- argatroban (i.e. (2R,4R)-1-[(2S)-5(diaminomethylideneamino)-2-[[(3R)-3-methyl-1,2,3,4-tetrahydroquinolin-8-yl]sulfonylamino]pentanoyl]-4-methyl-piperidine-2-carboxylic acid); Homo sapiens [Lu 2010]
- argatroban (reversible thrombin inhibitor); Homo sapiens [Schaden 2010]
- argatroban (small site-directed direct thrombin inhibitor); Homo sapiens [Weitz 2003]

References:
[Weber 1995] Weber, P.C.; Lee, S.L.; Lewandowski, F.A.; Schadt, M.C.; Chang, C.H.; Kettner, C.A. Kinetic and crystallographic studies of thrombin with Ac-(D)Phe-Pro-boroArg-OH and its lysine, amidine, homolysine, and ornithine analogs (1995), Biochemistry, 34, 3750-3757.
[Tsiang 1996] Tsiang, M.; Paborsky, L.R.; Li, W.X.; Jain, A.K.; Mao, C.T.; Dunn, K.E.; Lee, D.W.; Matsumura, S.Y.; Matteucci, M.D.; Coutre, S.E.; Leung, L.L.K.; Gibbs, C.S. Protein engineering thrombin for optimal specificity and potency of anticoagulant activity in vivo (1996), Biochemistry, 35, 16449-16457.
[Naski 1991] Naski, M.C.; Lorand, L.; Shafer, J.A. Characterization of the kinetic pathway for fibrin promotion of alpha-thrombin-catalyzed activation of plasma factor XIII (1991), Biochemistry, 30, 934-941.
[Engh 1996] Engh, R.A.; Brandstetter, H.; Sucher, G.; Eichinger, A.; Baumann, U.; Bode, W.; Huber, R.; Poll, T.; Rudolph, R.; von der Saal, W. Enzyme flexibility, solvent and æweak' interactions characterize thrombin-ligand interactions: implications for drug design (1996), Structure, 4, 1353-1362.
[Deinum 2002] Deinum, J.; Gustavsson, L.; Gyzander, E.; Kullman-Magnusson, M.; Edstroem, A.; Karlsson, R. A thermodynamic characterization of the binding of thrombin inhibitors to human thrombin, combining biosensor technology, stopped-Flow spectrophotometry, and microcalorimetry (2002), Anal. Biochem., 300, 152-162.
[Hayakawa 2000] Hayakawa, Y.; Hayashi, T.; Lee, J.; Srisomporn, P.; Maeda, M.; Ozawa, T.; Sakuragawa, N. Inhibition of thrombin by sulfated polysaccharides isolated from green algae (2000), Biochim. Biophys. Acta, 1543, 86-94.
[Chambers 2000] Chambers, R.C.; Leoni, P.; Blanc-Brude, O.P.; Wembridge, D.E.; Laurent, G.J. Thrombin is a potent inducer of connective tissue growth factor production via proteolytic activation of protease-activated receptor-1 (2000), J. Biol. Chem., 275, 35584-35591.
[Prasad 2004] Prasad, S.; Cantwell, A.M.; Bush, L.A.; Shih, P.; Xu, H.; Di Cera, E. Residue Asp-189 controls both substrate binding and the monovalent cation specificity of thrombin (2004), J. Biol. Chem., 279, 10103-10108.
[De Cristofaro 2004] De Cristofaro, R.; Akhavan, S.; Altomare, C.; Carotti, A.; Peyvandi, F.; Mannucci, P.M. A natural prothrombin mutant reveals an unexpected influence of A-chain structure on the activity of human alpha-thrombin (2004), J. Biol. Chem., 279, 13035-13043.
[Guimaraes 2002] Guimaraes, C.R.W.; Bicca de Alencastro, R. Thrombin inhibition by novel benzamidine derivatives: a free-energy perturbation study (2002), J. Med. Chem., 45, 4995-5004.
[Dullweber 2001] Dullweber, F.; Stubbs, M.T.; Musil, D.; Sturzebecher, J.; Klebe, G. Factorising ligand affinity: a combined thermodynamic and crystallographic study of trypsin and thrombin inhibition (2001), J. Mol. Biol., 313, 593-614.
[Mourao 2001] Mourao, P.A.; Boisson-Vidal, C.; Tapon-Bretaudiere, J.; Drouet, B.; Bros, A.; Fischer, A. Inactivation of thrombin by a fucosylated chondroitin sulfate from echinoderm (2001), Thromb. Res., 102, 167-176.
[Weitz 2003] Weitz, J.I. A novel approach to thrombin inhibition (2003), Thromb. Res., 109 Suppl 1, S17-22.
[Scheffler 2004] Scheffler, J.E.; Berliner, L.J. Aspartame and aspartame derivatives effect human thrombin catalytic activity (2004), Biophys. Chem., 112, 285-291.
[Radau 2007] Radau, G.; Fokkens, J. Design and X-ray crystal structures of human thrombin with synthetic cyanopeptide-analogues (2007), Pharmazie, 62, 83-88.
[Iyaguchi 2007] Iyaguchi, D.; Yao, M.; Watanabe, N.; Tanaka, I.; Toyota, E. Crystallization and preliminary x-ray studies of the unliganded wild-type bovine thrombin (2007), Protein Pept. Lett., 14, 923-924.
[Chao 2009] Chao, J.; Huang, W.Y.; Wang, J.; Xiao, S.J.; Tang, Y.C.; Liu, J.N. Click-chemistry-conjugated oligo-angiomax in the two-dimensional DNA lattice and its interaction with thrombin (2009), Biomacromolecules, 10, 877-883.
[Ilas 2008] Ilas, J.; Tomasic, T.; Kikelj, D. Novel potent and selective thrombin inhibitors based on a central 1,4-benzoxazin-3(4H)-one scaffold (2008), J. Med. Chem., 51, 2863-2867.
[Curzio 2008] Curzio, K.M.; Cheng-Lai, A.; Kheyfets, V.; Sinnet, M.; Billett, H.H. A comparison of direct thrombin inhibitors in the treatment of heparin-induced thrombocytopenia: a single institution experience (2008), J. Thromb. Thrombolysis, 28, 117-123.
[Ben Mansour 2009] Ben Mansour, M.; Dhahri, M.; Venisse, L.; Jandrot-Perrus, M.; Chaubet, F.; Maaroufi, R.M. Mechanism of thrombin inhibition by heparin cofactor II and antithrombin in the presence of the ray (Raja radula) skin dermatan sulfate (2009), Thromb. Res., 123, 902-908.
[Cooper 2009] Cooper, T.; Taber, D.; Mazur, J. Implementation of a collaborative drug therapy management service for inpatients receiving direct thrombin inhibitors (2009), Am. J. Health Syst. Pharm., 66, 1297-1303.
[Heil 2009] Heil, S. [Heparin-induced thrombocytopenia type II with thrombosis in an intensive care patient: therapy management using the direct thrombin inhibitor argatroban] (2009), Anaesthesist, 58, 1119-1122.
[Chung 2010] Chung, S.W.; Park, J.W.; Lee, S.A.; Eo, S.K.; Kim, K. Thrombin promotes proinflammatory phenotype in human vascular smooth muscle cell (2010), Biochem. Biophys. Res. Commun., 396, 748-754.
[Ofosu 2009] Ofosu, F.A.; Dewar, L.; Song, Y.; Cedrone, A.C.; Hortelano, G.; Craven, S.J. Early intraplatelet signaling enhances the release of human platelet PAR-1 and -4 amino-terminal peptides in response to thrombin (2009), Biochemistry, 48, 1562-1572.
[Kovach 2009] Kovach, I.M.; Kelley, P.; Eddy, C.; Jordan, F.; Baykal, A. Proton bridging in the interactions of thrombin with small inhibitors (2009), Biochemistry, 48, 7296-7304.
[Verghese 2009] Verghese, J.; Liang, A.; Sidhu, P.P.; Hindle, M.; Zhou, Q.; Desai, U.R. First steps in the direction of synthetic, allosteric, direct inhibitors of thrombin and factor Xa (2009), Bioorg. Med. Chem. Lett., 19, 4126-4129.
[Dobrovolsky 2009] Dobrovolsky, A.B.; Titaeva, E.V.; Khaspekova, S.G.; Spiridonova, V.A.; Kopylov, A.M.; Mazurov, A.V. Inhibition of thrombin activity with DNA-aptamers (2009), Bull. Exp. Biol. Med., 148, 33-36.
[Walfridsson 2010] Walfridsson, H.; Johansson, B.; Englund, A.; Kennebaeck, G.; Schwieler, J.; Kongstad, O.; Wahlander, K.; Malm, A.R.; Edvardsson, N. Effects of AZD0837, a novel direct thrombin inhibitor, on the electrophysiological properties of the human heart: a randomized, double-blind, parallel-group, placebo-controlled study (2010), Clin. Drug Investig., 30, 461-471.
[Lip 2009] Lip, G.Y.; Rasmussen, L.H.; Olsson, S.B.; Jensen, E.C.; Persson, A.L.; Eriksson, U.; Wahlander, K.F.; Wahlander, K.F. Oral direct thrombin inhibitor AZD0837 for the prevention of stroke and systemic embolism in patients with non-valvular atrial fibrillation: a randomized dose-guiding, safety, and tolerability study of four doses of AZD0837 vs. vitamin K antagonists (2009), Eur. Heart J., 30, 2897-2907.
[Numakura 2010] Numakura, M.; Kusakabe, N.; Ishige, K.; Ohtake-Niimi, S.; Habuchi, H.; Habuchi, O. Preparation of chondroitin sulfate libraries containing disulfated disaccharide units and inhibition of thrombin by these chondroitin sulfates (2010), Glycoconj. J., 27, 479-489.
[Schaden 2010] Schaden, E.; Kozek-Langenecker, S.A. Direct thrombin inhibitors: pharmacology and application in intensive care medicine (2010), Intensive Care Med., 36, 1127-1137.
[Petrera 2009] Petrera, N.S.; Stafford, A.R.; Leslie, B.A.; Kretz, C.A.; Fredenburgh, J.C.; Weitz, J.I. Long range communication between exosites 1 and 2 modulates thrombin function (2009), J. Biol. Chem., 284, 25620-25629.
[Nicolotti 2010] Nicolotti, O.; Giangreco, I.; Miscioscia, T.F.; Convertino, M.; Leonetti, F.; Pisani, L.; Carotti, A. Screening of benzamidine-based thrombin inhibitors via a linear interaction energy in continuum electrostatics model (2010), J. Comput. Aided Mol. Des., 24, 117-129.
[Nilsson 2009] Nilsson, M.; Haemaelaeinen, M.; Ivarsson, M.; Gottfries, J.; Xue, Y.; Hansson, S.; Isaksson, R.; Fex, T. Compounds binding to the S2-S3 pockets of thrombin (2009), J. Med. Chem., 52, 2708-2715.
[Lu 2010] Lu, T.; Markotan, T.; Ballentine, S.K.; Giardino, E.C.; Spurlino, J.; Crysler, C.S.; Brown, K.; Maryanoff, B.E.; Tomczuk, B.E.; Damiano, B.P.; Shukla, U.; End, D.; Andrade-Gordon, P.; Bone, R.F.; Player, M.R. Discovery and clinical evaluation of 1-{N-[2-(amidinoaminooxy)ethyl]amino}carbonylmethyl-6-methyl-3-[2,2-difluoro-2-phenylethylamino]pyrazinone (RWJ-671818), a thrombin inhibitor with an oxyguanidine P1 motif (2010), J. Med. Chem., 53, 1843-1856.
[Muley 2010] Muley, L.; Baum, B.; Smolinski, M.; Freindorf, M.; Heine, A.; Klebe, G.; Hangauer, D.G. Enhancement of hydrophobic interactions and hydrogen bond strength by cooperativity: synthesis, modeling, and molecular dynamics simulations of a congeneric series of thrombin inhibitors (2010), J. Med. Chem., 53, 2126-2135.
[Baum 2009] Baum, B.; Muley, L.; Heine, A.; Smolinski, M.; Hangauer, D.; Klebe, G. Think twice: understanding the high potency of bis(phenyl)methane inhibitors of thrombin (2009), J. Mol. Biol., 391, 552-564.
[Robert 2009] Robert, S.; Ghiotto, J.; Pirotte, B.; David, J.L.; Masereel, B.; Pochet, L.; Dogne, J.M. Is thrombin generation the new rapid, reliable and relevant pharmacological tool for the development of anticoagulant drugs? (2009), Pharmacol. Res., 59, 160-166.
[Siles 2011] Siles, R.; Kawasaki, Y.; Ross, P.; Freire, E. Synthesis and biochemical evaluation of triazole/tetrazole-containing sulfonamides against thrombin and related serine proteases (2011), Bioorg. Med. Chem. Lett., 21, 5305-5309.
[Hsu 2011] Hsu, C.L.; Chang, H.T.; Chen, C.T.; Wei, S.C.; Shiang, Y.C.; Huang, C.C. Highly efficient control of thrombin activity by multivalent nanoparticles (2011), Chemistry, 17, 10994-11000.
[Koh 2011] Koh, C.Y.; Kumar, S.; Kazimirova, M.; Nuttall, P.A.; Radhakrishnan, U.P.; Kim, S.; Jagadeeswaran, P.; Imamura, T.; Mizuguchi, J.; Iwanaga, S.; Swaminathan, K.; Kini, R.M. Crystal structure of thrombin in complex with s-variegin: insights of a novel mechanism of inhibition and design of tunable thrombin inhibitors (2011), PLoS ONE, 6, e26367.
[Liu 2010] Liu, L.; Ma, H.; Yang, N.; Tang, Y.; Guo, J.; Tao, W.; Duan, J. A series of natural flavonoids as thrombin inhibitors: structure-activity relationships (2010), Thromb. Res., 126, e365-e378.
[Zavyalova 2015] Zavyalova, E.; Kopylov, A. Multiple inhibitory kinetics reveal an allosteric interplay among thrombin functional sites (2015), Thromb. Res., 135, 212-216.
[Li 2018] Li, A.; Zhang, C.; Wang, J.; Wang, J.; Jiang, H.; Li, J.; Ma, X.; Zhang, W.; Lu, Y. Cloning, expression, purification and bioactivity evaluation of a thrombin-like enzyme from Deinagkistrodon acutus venom gland library (2018), Biotechnol. Lett., 40, 93-102 .